Organism: Bacillus thuringiensis (strain Al Hakam)

Sub-pathway: L-tryptophan from chorismate
Step 2 of 5: Anthranilate phosphoribosyltransferase, gene trpD (BALH_1097), UniProt A0RB61, EC 2.4.2.18
  N-(5-phospho-beta-D-ribosyl)anthranilate + diphosphate = 5-phospho-alpha-D-ribose 1-diphosphate + anthranilate [RHEA:11768]
  Cofactors: Mg(2+)
  Function: Catalyzes the transfer of the phosphoribosyl group of 5-phosphorylribose-1-pyrophosphate (PRPP) to anthranilate to yield N-(5'-phosphoribosyl)-anthranilate (PRA).
  Evidence for the pathway: by sequence model
Step 3 of 5: N-(5'-phosphoribosyl)anthranilate isomerase, gene trpF (BALH_1099), UniProt A0RB63, EC 5.3.1.24
  N-(5-phospho-beta-D-ribosyl)anthranilate = 1-(2-carboxyphenylamino)-1-deoxy-D-ribulose 5-phosphate [RHEA:21540]
  Evidence for the pathway: by sequence model
Step 4 of 5: Indole-3-glycerol phosphate synthase, gene trpC (BALH_1098), UniProt A0RB62, EC 4.1.1.48
  1-(2-carboxyphenylamino)-1-deoxy-D-ribulose 5-phosphate + H(+) = (1S,2R)-1-C-(indol-3-yl)glycerol 3-phosphate + CO2 + H2O [RHEA:23476]
  Evidence for the pathway: by sequence model
Step 5 of 5: Tryptophan synthase alpha chain, gene trpA (BALH_1101), UniProt A0RB65, EC 4.2.1.20
  (1S,2R)-1-C-(indol-3-yl)glycerol 3-phosphate + L-serine = D-glyceraldehyde 3-phosphate + L-tryptophan + H2O [RHEA:10532]
  Function: The alpha subunit is responsible for the aldol cleavage of indoleglycerol phosphate to indole and glyceraldehyde 3-phosphate.
  Evidence for the pathway: by sequence model
Step 5 of 5: Tryptophan synthase beta chain, gene trpB (BALH_1100), UniProt A0RB64, EC 4.2.1.20
  (1S,2R)-1-C-(indol-3-yl)glycerol 3-phosphate + L-serine = D-glyceraldehyde 3-phosphate + L-tryptophan + H2O [RHEA:10532]
  Cofactors: pyridoxal 5'-phosphate
  Function: The beta subunit is responsible for the synthesis of L-tryptophan from indole and L-serine.
  Evidence for the pathway: by sequence model

Pathway: L-tryptophan biosynthesis (amino-acid biosynthesis) in Bacillus thuringiensis (strain Al Hakam).
